2-(all-trans-polyprenyl)phenol 6-hydroxylase (prephenate)
EC 1.97.1.15
Class: Oxidoreductases > Other oxidoreductases > Sole sub-subclass for oxidoreductases that do not belong in the other subclasses
Systematic name: prephenate,acceptor:2-(all-trans-polyprenyl)phenol oxidoreductase (6-hydroxylating)
Also called: ubiquinone hydroxylase UbiUV

[Reaction]
(1) a 2-(all-trans-polyprenyl)phenol + prephenate + acceptor = a 3-(all-trans-polyprenyl)benzene-1,2-diol + 3-phenyl-2-oxopropanoate + CO2 + reduced acceptor
(2) a 2-methoxy-6-(all-trans-polyprenyl)phenol + prephenate + acceptor = a 2-methoxy-6-(all-trans-polyprenyl)benzene-1,4-diol + 3-phenyl-2-oxopropanoate + CO2 + reduced acceptor
(3) a 5-methoxy-2-methyl-3-(all-trans-polyprenyl)benzene-1,4-diol + prephenate + acceptor = a 3-demethylubiquinol + 3-phenyl-2-oxopropanoate + CO2 + reduced acceptor

[Reactions in KEGG]
2-Polyprenylphenol + Prephenate + Acceptor <=> 2-Polyprenyl-6-hydroxyphenol + Phenylpyruvate + CO2 + Reduced acceptor (R13439)
2-Polyprenyl-6-methoxyphenol + Prephenate + Acceptor <=> 2-Methoxy-6-all-trans-polyprenyl-1,4-benzoquinol + Phenylpyruvate + CO2 + Reduced acceptor (R13440)
5-Methoxy-2-methyl-3-(all-trans-polyprenyl)benzene-1,4-diol + Prephenate + Acceptor <=> 3-Demethylubiquinol + Phenylpyruvate + CO2 + Reduced acceptor (R13441)

[Substrates]
2-(all-trans-polyprenyl)phenol; prephenate; acceptor; 2-methoxy-6-(all-trans-polyprenyl)phenol; 5-methoxy-2-methyl-3-(all-trans-polyprenyl)benzene-1,4-diol

[Products]
3-(all-trans-polyprenyl)benzene-1,2-diol; 3-phenyl-2-oxopropanoate; CO2; reduced acceptor; 2-methoxy-6-(all-trans-polyprenyl)benzene-1,4-diol; 3-demethylubiquinol

[Pathways]
Ubiquinone and other terpenoid-quinone biosynthesis (map00130)
Metabolic pathways (map01100)
Biosynthesis of secondary metabolites (map01110)

[Comment]
The enzyme, characterized from the bacterium Escherichia coli, catalyses three hydroxylation reactions in the oxygen-independent pathway for ubiquinone (UQ) biosynthesis. The reaction involves an electron acceptor whose identity remains unknown as of 2024. The Escherichia coli enzyme is a heterodimer, with both subunits containing a [4Fe-4S] cluster that is essential for activity and may serve as part of an electron transfer chain from the substrate to the unidentified electron acceptor.

[Orthologs]
2-(all-trans-polyprenyl)phenol 6-hydroxylase (prephenate) UbiU (ubiU, K24844): E. coli ubiU
2-(all-trans-polyprenyl)phenol 6-hydroxylase (prephenate) UbiV (ubiV, K24845): E. coli ubiV

[History]
EC 1.97.1.15 created 2024

[References]
Pelosi L et al. Ubiquinone Biosynthesis over the Entire O2 Range: Characterization of a Conserved O2-Independent Pathway. mBio 10:e01319-19 (2019) PMID:31289180
Arias-Cartin R et al. Role of the Escherichia coli ubiquinone-synthesizing UbiUVT pathway in adaptation to changing respiratory conditions. mBio 14:e0329822 (2023) PMID:37283518
Ferizhendi KK et al. An organic O donor for biological hydroxylation reactions. Proc Natl Acad Sci U S A 121:e2321242121 (2024) PMID:38507448
